A mathematical model


Rules and equations
- d(TRPNCaL)/dt = dTRPNCaL
- d(TRPNCaH)/dt = dTRPNCaH
- d(N_NoXB)/dt = kp_nT * P_NoXB - kn_pT * N_NoXB
- d(P_NoXB)/dt = kn_pT * N_NoXB - kp_nT * P_NoXB
- d(P)/dt = kn_pT * N - (kp_nT + alpha1_plus) * P
- d(XBprer)/dt = dXBprer
- d(XBpostr)/dt = dXBpostr
- d(xXBprer)/dt = dxXBprer
- d(xXBpostr)/dt = dxXBpostr
- d(SL)/dt = dSL
- d(intf)/dt = preload + afterload - (ppforce + active)
- sovr_ze = {len_thick / 2 if len_thick / 2 < SL / 2; otherwise SL / 2}
- sovr_cle = {SL / 2 - (SL - len_thin) if SL / 2 - (SL - len_thin) > len_hbare / 2; otherwise len_hbare / 2}
- len_sovr = sovr_ze - sovr_cle
- SOVFThick = len_sovr * 2 / (len_thick - len_hbare)
- SOVFThin = len_sovr / len_thin
- konT = (kdHCa^m + H_cons^m) / (kdHCa^m + H^m) * kon * Qkon^((TmpC - 37) / 10)
- H = 10 * 10^(-pH)
- H_cons = 10 * 10^(-7.15)
- koffLT = koffL * koffmod * Qkoff^((TmpC - 37) / 10)
- koffHT = koffH * koffmod * Qkoff^((TmpC - 37) / 10)
- kn_pT = kn_p * permtot * Qkn_p^((TmpC - 37) / 10)
- kp_nT = kp_n * inprmt * Qkp_n^((TmpC - 37) / 10)
- permtot = sqrt(abs(1 / (1 + (perm50 / Tropreg)^nperm)))
- inprmt = {1 / permtot if 1 / permtot < 100; otherwise 100}
- dTRPNCaL = konT * Cai * (1 - TRPNCaL) - koffLT * TRPNCaL
- dTRPNCaH = konT * Cai * (1 - TRPNCaH) - koffHT * TRPNCaH
- Tropreg = (1 - SOVFThin) * TRPNCaL + SOVFThin * TRPNCaH
- fappT = fapp * xbmodsp * Qfapp^((TmpC - 37) / 10)
- gapslmd = 1 + (1 - SOVFThick) * gslmod
- gappT = gapp * gapslmd * xbmodsp * Qgapp^((TmpC - 37) / 10)
- hfmd = exp((-xXBprer) / abs(xXBprer) * hfmdc * (xXBprer / x_0)^2)
- hbmd = exp((xXBpostr - x_0) / abs(xXBpostr - x_0) * hbmdc * ((xXBpostr - x_0) / x_0)^2)
- hfT = hf * hfmd * xbmodsp * Qhf^((TmpC - 37) / 10)
- hbT = hb * hbmd * xbmodsp * Qhb^((TmpC - 37) / 10)
- gxbmd = {exp(sigmap * ((x_0 - xXBpostr) / x_0)^2) if xXBpostr < x_0; otherwise exp(sigman * ((xXBpostr - x_0) / x_0)^2)}
- gxbT = gxb * gxbmd * xbmodsp * Qgxb^((TmpC - 37) / 10)
- N = 1 - (P + XBprer + XBpostr)
- dXBprer = alpha1_plus * P + alpha2_minus * XBpostr - (alpha1_minus + alpha2_plus) * XBprer
- dXBpostr = alpha3_minus * P + alpha2_plus * XBprer - (alpha2_minus + alpha3_plus) * XBpostr
- alpha1_plus = fappT
- alpha2_plus = hfT
- alpha3_plus = MgATP * gxbT / MgATP_cons * (kdADP + MgADP_cons) / (kdADP + MgADP)
- alpha1_minus = xPi * gappT / xPi_cons
- alpha2_minus = H * hbT / H_cons * (kdADP + MgADP_cons) / MgADP_cons * MgADP / (kdADP + MgADP)
- alpha3_minus = fxbT
- fxbT = kdADP * fappT * hfT * gxbT / MgATP_cons / (gappT / xPi_cons * hbT / H_cons * kMgATP)
- dSL = 0
- dxXBprer = dSL / 2 + xPsi / dutyprer * (-alpha1_plus * xXBprer + alpha2_minus * (xXBpostr - (x_0 + xXBprer)))
- dxXBpostr = dSL / 2 + xPsi / dutypostr * alpha2_plus * (xXBprer + x_0 - xXBpostr)
- dutyprer = (alpha3_minus * alpha2_minus + alpha3_plus * alpha1_plus + alpha2_minus * alpha1_plus) / (alpha1_plus * alpha2_plus + alpha3_minus * alpha1_minus + alpha3_minus * alpha2_plus + alpha3_minus * alpha2_minus + alpha3_plus * alpha1_plus + alpha2_minus * alpha1_plus + alpha2_plus * alpha3_plus + alpha3_minus * alpha1_minus + alpha3_plus * alpha1_minus)
- dutypostr = (alpha1_plus * alpha2_plus + alpha3_minus * alpha1_minus + alpha3_minus * alpha2_plus) / (alpha1_plus * alpha2_plus + alpha3_minus * alpha1_minus + alpha3_minus * alpha2_plus + alpha3_minus * alpha2_minus + alpha3_plus * alpha1_plus + alpha2_minus * alpha1_plus + alpha2_plus * alpha3_plus + alpha3_minus * alpha1_minus + alpha3_plus * alpha1_minus)
- fxb = kdADP * fapp * hf * gxb / MgATP_cons / (gapp / xPi_cons * hb / H_cons * kMgATP)
- SSXBprer = (fxb * hb + gxb * fapp + hbT * fapp) / (hf * gxb + hb * gapp + gxb * gapp + fxb * hb + gxb * fapp + hb * fapp + fxb * gapp + fapp * hf + fxb * hb)
- SSXBpostr = (fapp * hf + fxb * gapp + fxb * hb) / (hf * gxb + hb * gapp + gxb * gapp + fxb * hb + gxb * fapp + hb * fapp + fxb * gapp + fapp * hf + fxb * hb)
- Fnordv = kxb_normalised_active_and_passive_force * x_0 * SSXBpostr
- force = kxb_normalised_active_and_passive_force * SOVFThick * (xXBpostr * XBpostr + xXBprer * XBprer)
- active = 1 * force / Fnordv
- ppforce_t = (SL - SLrest) / abs(SL - SLrest) * PCon_t * (exp(PExp_t * abs(SL - SLrest)) - 1)
- ppforce_c = {PCon_c * (exp(PExp_c * abs(SL - SL_c)) - 1) if SL > SL_c; otherwise 0}
- ppforce = ppforce_t + ppforce_c
- preload = abs(SLset - SLrest) / (SLset - SLrest) * PCon_t * (exp(PExp_t * abs(SLset - SLrest)) - 1)
- afterload = {KSE * (SLset - SL) if SEon = 1; otherwise 0}
- FrSBXB = (XBpostr + XBprer) / (SSXBpostr + SSXBprer)
- dFrSBXB = (dXBpostr + dXBprer) / (SSXBpostr + SSXBprer)
- dsovr_ze = {(-0.5) * dSL if SL < len_thick; otherwise 0}
- dsovr_cle = {(-0.5) * dSL if 2 * len_thin - SL > len_hbare; otherwise 0}
- dlen_sovr = dsovr_ze - dsovr_cle
- dSOVFThin = dlen_sovr / len_thin
- dSOVFThick = 2 * dlen_sovr / (len_thick - len_hbare)
- TropTot = Trop_conc * ((1 - SOVFThin) * TRPNCaL + SOVFThin * (FrSBXB * TRPNCaH + (1 - FrSBXB) * TRPNCaL))
- dTropTot = Trop_conc * ((-dSOVFThin) * TRPNCaL + (1 - SOVFThin) * dTRPNCaL + dSOVFThin * (FrSBXB * TRPNCaH + (1 - FrSBXB) * TRPNCaL) + SOVFThin * (dFrSBXB * TRPNCaH + FrSBXB * dTRPNCaH + (1 - FrSBXB) * dTRPNCaL - dFrSBXB * TRPNCaL))
- dforce = kxb_calculation_of_micromolar_per_millisecondes_of_Ca_for_apparent_Ca_binding * dSOVFThick * (xXBpostr * XBpostr + xXBprer * XBprer) + kxb_calculation_of_micromolar_per_millisecondes_of_Ca_for_apparent_Ca_binding * SOVFThick * (dxXBpostr * XBpostr + xXBpostr * dXBpostr + dxXBprer * XBprer + xXBprer * dXBprer)

Parameters
time_environment (time) millisecond; TRPNCaL = 0.014773; TRPNCaH = 0.130661; Qkon = 1.5; Qkoff = 1.3; Qkn_p = 1.6; Qkp_n = 1.6; kon = 0.05 second order rate constant; koffL = 0.25 first order rate constant; koffH = 0.025 first order rate constant; perm50 = 0.5; nperm = 15
kn_p = 0.5 first order rate constant; kp_n = 0.05 first order rate constant; koffmod = 1; pH = 7.15; m = 1; kdHCa = 0.02 micromolar; fapp = 0.5 first order rate constant; gapp = 0.07 first order rate constant; hf = 2 first order rate constant; hb = 0.4 first order rate constant; gxb = 0.07 first order rate constant; gslmod = 6
hfmdc = 5; hbmdc = 0; sigmap = 8; sigman = 1; xbmodsp = 0.2; Qfapp = 6.25; Qgapp = 2.5; Qhf = 6.25; Qhb = 6.25; Qgxb = 6.25; XBpostr = 1.81018e-06; XBprer = 3.0495e-07
kMgATP = 1.54e+10 micromolar2; kdADP = 4 micromolar; xPi_cons = 2000 micromolar; MgATP_cons = 5000 micromolar; N_NoXB = 1; P_NoXB = 4.07437e-08; P = 0.999998; MgADP_cons = 36 micromolar; xPi = 2000 micromolar; MgATP = 5000 micromolar; MgADP = 36.3 micromolar; xXBpostr = 0.00700005 micrometre
xXBprer = 3.41213e-08 micrometre; xPsi = 2; SL = 2.2 micrometre; kxb_normalised_active_and_passive_force (kxb) = 120 millinewton per millimetre2; intf = -4.51135e-06 unit normalised force millisecond; SL_c = 2.25 micrometre; SLrest = 1.85 micrometre; SLset = 1.9 micrometre; PCon_t = 0.002; PExp_t = 10 per micrometre; PCon_c = 0.02; PExp_c = 70 per micrometre
KSE = 1 unit normalised force per micrometre; SEon = 1; kxb_calculation_of_micromolar_per_millisecondes_of_Ca_for_apparent_Ca_binding (kxb) = 120 millinewton per millimetre2; Trop_conc = 70 micromolar; Cai = 200 micromolar; len_thin = 1.2 micrometre; len_thick = 1.65 micrometre; len_hbare = 0.1 micrometre; TmpC = 22 celsius; x_0 = 0.007 micrometre

This is Tran2009_CaDynamicsSERCA_Cardiac (BioModels MODEL1006230121).

Publication: PMID 19254563

This a model from the article:
A thermodynamic model of the cardiac sarcoplasmic/endoplasmic Ca(2+) (SERCA) pump.
Tran K, Smith NP, Loiselle DS, Crampin EJ. Biophys J 2009 Mar 4;96(5):2029-42 19254563 ,
Abstract:
We present a biophysically based kinetic model of the cardiac SERCA pump that consolidates a range of experimental data into a consistent and thermodynamically constrained framework. The SERCA model consists of a number of sub-states with partial reactions that are sensitive to Ca(2+) and pH, and to the metabolites MgATP, MgADP, and Pi. Optimization of model parameters to fit experimental data favors a fully cooperative Ca(2+)-binding mechanism and predicts a Ca(2+)/H(+) counter-transport stoichiometry of 2. Moreover, the order of binding of the partial reactions, particularly the binding of MgATP, proves to be a strong determinant of the ability of the model to fit the data. A thermodynamic investigation of the model indicates that the binding of MgATP has a large inhibitory effect on the maximal reverse rate of the pump. The model is suitable for integrating into whole-cell models of cardiac electrophysiology and Ca(2+) dynamics to simulate the effects on the cell of compromised metabolism arising in ischemia and hypoxia.
This model was taken from the CellML repository and automatically converted to SBML.
The original model was: Tran K, Smith NP, Loiselle DS, Crampin EJ. (2009) - version=1.0
The original CellML model was created by:
Kenneth Tran
The University of Auckland